Automatic matches of the figure's words to Homo sapiens gene names (unchecked): PLCD4, PLCB3, PLCG2, PLCB4, MAPK12, PLCD3, GNB2, MAPK13, PLCD1, PLCG1, PLCB1, PLCE1, GNB1, PLCZ1, GAA, GNB5, MAPK11, PLCB2, GNB3, GNB4, MAPK14, PTPN11

Caption: Pro-apoptotic signaling pathway induced by orexins. Interaction of orexins with OX1R or OX2R leads to promote the dissociation of heterotrimer Gq into αq and β/γ subunits. The canonical Ca2+signaling pathway stimulated by orexins results of phospholipase C (PLC) activation mediated by αq subunit (Left). Apoptosis induced by orexins is mediated, independently of canonical Ca2+signaling pathway, by the recruitment of the phosphotyrosine phosphatase SHP2 leading to the activation of p38 cascade and activation of caspases-3 and -7 via the mitochondria apoptosis pathway (Right). All structures were obtained in Protein Data Bank (PDB).
Paper: The Anti-tumoral Properties of Orexin/Hypocretin Hypothalamic Neuropeptides: An Unexpected Therapeutic Role. Alain Couvineau, et al. Front Endocrinol (Lausanne). 2018;9:573. PMC6170602, F1
Pathway figure: Pro-apoptotic signaling pathway induced by orexins
